Formate-dependent phosphoribosylglycinamide formyltransferase (EC 2.1.2.-): catalytic mechanism

The PurT encoded ribonucleotide transformylase is involved in the step of purine biosynthesis that is specific to bacteria, namely the formylation of GAR (glycinamide ribonucleotide). It displays sequence homology of around 20% to PurK, the enzyme which catalyses the equivalent reaction for the adenine biosynthetic pathway, but uses a different intermediate in the reaction, thus has a slightly different mechanism. Consequently, structural differences between the active sites of the two enzymes exist. However, the similarities are also important as both are members of the ATP grasp superfamily of enzymes that includes biotin carboxylase and sugar kinases amongst others, so analysis of the binding of ATP to this enzyme will give clues as to the overall evolutionary relationship between these enzymes.
Reference protein: Formate-dependent phosphoribosylglycinamide formyltransferase, purT (P33221) of Escherichia coli (strain K12)
Reaction: N(1)-(5-phospho-D-ribosyl)glycinamide(1-) (CHEBI:58457) + ATP(4-) (CHEBI:30616) + formate (CHEBI:15740) => N(2)-formyl-N(1)-(5-phospho-D-ribosyl)glycinamide(2-) (CHEBI:58426) + ADP(3-) (CHEBI:456216) + hydron (CHEBI:15378) + hydrogenphosphate (CHEBI:43474)

Mechanism proposal 1 (rating 3 of 3): The reaction proceeds via initial nucleophilic attack by the formate substrate on ATP, forming a pentavalent phosphate transition state, stabilised by Mg2+, Ser 160 and Gly 162 at the active site. This releases ADP and the formyl phosphate intermediate that characterises this reaction mechanism as opposed to that catalysed by PurK for instance, where a carboxyphosphate intermediate is formed. This intermediate is then attacked by the nitrogen lone pair of GAR, with deprotonation achieved by Asp 286, which in turn is primed for its role by Arg 363 and Thr 287. This displaces the phosphate from the reaction intermediate to form the final product, formylated GAR.
Step 1. Formate acts as a nucleophile and attacks ATP, breaking the beta-gamma phosphate bond.
Step 2. Asp286 acts as a base to deprotonate the nitrogen of GAR. This nitrogen then attacks the carbonyl carbon of the formyl phosphate intermediate to form the product.
Step 3. In an inferred mechanism step Asp286 is deprotonated to regenerate the native state of the enzyme.
Chemical components: inferred reaction step, overall product formed, bimolecular nucleophilic substitution, native state of enzyme regenerated, intermediate collapse, cofactor used, dephosphorylation, overall reactant used, intermediate formation, proton transfer
References: PurT-encoded Glycinamide Ribonucleotide Transformylase. ACCOMMODATION OF ADENOSINE NUCLEOTIDE ANALOGS WITHIN THE ACTIVE SITE (PMID:11953435); Molecular Structure ofEscherichia coliPurT-Encoded Glycinamide Ribonucleotide Transformylase†,‡ (PMID:10913290)

Catalytic residues:
- Glu279 (Glu279 in PDB 1ez1 chain A, CATH 3.30.470.20): electrostatic stabiliser, metal ligand
- Glu267 (Glu267 in PDB 1ez1 chain A, CATH 3.30.470.20): electrostatic stabiliser, metal ligand
- Arg363 (Arg363 in PDB 1ez1 chain A, CATH 3.30.470.20): electrostatic stabiliser, hydrogen bond donor
- Asp286 (Asp286 in PDB 1ez1 chain A, CATH 3.30.470.20): hydrogen bond acceptor, hydrogen bond donor, metal ligand, proton acceptor, proton donor
- Thr287 (Thr287 in PDB 1ez1 chain A, CATH 3.30.470.20), main-N: electrostatic stabiliser, hydrogen bond donor
- Ser160 (Ser160 in PDB 1ez1 chain A, CATH 3.30.1490.20): electrostatic stabiliser, hydrogen bond donor
- Gly162 (Gly162 in PDB 1ez1 chain A, CATH 3.30.1490.20), main-N: electrostatic stabiliser, hydrogen bond donor
